1-O-alkyl-sn-glycero-3-phosphate (cpd39993) in ModelSEED biochemistry

formula C3H6O6PR, charge -2; SMILES *OC[C@@H](O)COP(=O)([O-])[O-]

Synonyms: 1-alkyl-sn-glycerol 3-phosphate anion; 1-alkyl-sn-glycerol 3-phosphate anions; 1-alkyl-sn-glycerol 3-phosphate dianion; 1-alkyl-sn-glycerol 3-phosphate dianions

ChEBI 58014

Formed in:
- H2O + 1-Alkyl-sn-glycero-3-phosphoethanolamine <=> H+ + Aminoethanol + 1-O-alkyl-sn-glycero-3-phosphate (rxn49024)
- ATP + 1-Alkyl-sn-glycerol <=> ADP + H+ + 1-O-alkyl-sn-glycero-3-phosphate (rxn49109)
- NADPH + H+ + O-Alkylglycerone phosphate <=> NADP + 1-O-alkyl-sn-glycero-3-phosphate (rxn50477)
- H2O + 1-Alkyl-sn-glycero-3-phosphocholine <=> H+ + Choline + 1-O-alkyl-sn-glycero-3-phosphate (rxn51089)
- H2O + 1-O-alkyl-2-acyl-sn-glycero-3-phosphate <=> Carboxylic acid + 1-O-alkyl-sn-glycero-3-phosphate (rxn51987)
Consumed in:
- Acetyl-CoA + 1-O-alkyl-sn-glycero-3-phosphate <=> CoA + 1-O-alkyl-2-acetyl-sn-glycerol 3-phosphate (rxn49211)
- 1-O-alkyl-sn-glycero-3-phosphate + an acyl-CoA <=> CoA + 1-O-alkyl-2-acyl-sn-glycero-3-phosphate (rxn50489)
- H2O + 1-O-alkyl-sn-glycero-3-phosphate <=> Phosphate + 1-Alkyl-sn-glycerol (rxn51086)